Reaction: (Z)-1-(glycyl-L-cystein-S-yl)-2-phenylacetohydroximate + H2O = Ser-Gly + H(+) + (Z)-2-phenyl-1-thioacetohydroximate
Mass and charge balanced.
Compounds:
- (Z)-1-(glycyl-L-cystein-S-yl)-2-phenylacetohydroximate (MNXM12635; chebi:136830), C13H17N3O4S, charge 0, SMILES [NH3+][C@@H](CS/C(CC1=CC=CC=C1)=N\O)C(=O)NCC(=O)[O-]
- H2O (WATER; mnx:WATER), H2O, charge 0, SMILES [H]O[H]
- Ser-Gly (MNXM1371767; chebi:74814), C5H10N2O4, charge 0, SMILES N[C@@H](CO)C(=O)NCC(=O)O
- H(+) (MNXM1; mnx:PROTON), H, charge 1, SMILES [H+]
- (Z)-2-phenyl-1-thioacetohydroximate (MNXM2856; chebi:58176), C8H8NOS, charge -1, SMILES O/N=C(\[S-])CC1=CC=CC=C1

The same reaction in each source database:
- MetaCyc: (Z)-1-(L-cysteinyglycin-S-yl)-N-hydroxy-2-phenylethan-1-imine + H2O => (Z)-2-phenyl-1-thioacetohydroximate + L-seryl-glycine + H+
- ModelSEED: H2O + N-[(S-(Z)-phenylacetohydroximoyl)-L-cysteinyl]glycine = H+ + Phenylthioacetohydroximate + L-Serylglycine

Names: RXN-11436.c
EC numbers: 4.4.1.M2
Source identifiers: MetaCyc RXN-11436, ModelSEED rxn21825
MetaNetX MNXR140229
